Activation of NMDA receptors and postsynaptic events

Organism: Homo sapiens
Source: Reactome R-HSA-442755; GO: chemical synaptic transmission (GO:0007268)

Part of: Neurotransmitter receptors and postsynaptic signal transmission
Child pathways:
- Unblocking of NMDA receptors, glutamate binding and activation (followed by: Post NMDA receptor activation events)
- Post NMDA receptor activation events
- Assembly and cell surface presentation of NMDA receptors
- Negative regulation of NMDA receptor-mediated neuronal transmission

NMDA receptors are a subtype of ionotropic glutamate receptors that are specifically activated by a glutamate agonist N-methyl-D-aspartate (NMDA). Activation of NMDA receptors involves opening of the ion channel that allows the influx of Ca2+. NMDA receptors are central to activity dependent changes in synaptic strength and are predominantly involved in the synaptic plasticity that pertains to learning and memory. A unique feature of NMDA receptors, unlike other glutamate receptors, is the requirement for dual activation, both voltage-dependent and ligand-dependent activation. The ligand-dependent activation of NMDA receptors requires co-activation by two ligands, glutamate and glycine. However, at resting membrane potential, the pore of ligand-bound NMDA receptors is blocked by Mg2+. The voltage dependent Mg2+ block is relieved upon depolarization of the post-synaptic membrane. NMDA receptors are coincidence detectors, and are activated only if there is a simultaneous activation of both pre- and post-synaptic cell. Upon activation, NMDA receptors allow the influx of Ca2+ that initiates various molecular signaling cascades involved in the processes of learning and memory. For review, please refer to Cohen and Greenberg 2008, Hardingham and Bading 2010, Traynelis et al. 2010, and Paoletti et al. 2013.
Evidence (PubMed): 20842175, 20716669, 18616423, 23686171

Members (sub-pathways included) (75): ACTN2, ADCY1, ADCY8, APBA1, ARHGEF7, CALM1, CAMK1, CAMK2A, CAMK2B, CAMK2D, CAMK2G, CAMK4, CAMKK1, CAMKK2, CASK, CREB1, DLG1, DLG2, DLG3, DLG4, ERBB4, GIT1, GRIA1, GRIA2, GRIA3, GRIA4, GRIN1, GRIN2A, GRIN2B, GRIN2C, GRIN2D, GRIN3A, GRIN3B, HRAS, KIF17, KPNA2, KRAS, LIN7A, LIN7B, LIN7C, LRRC7, MAPK1, MAPK3, MAPT, NBEA, NEFL, NRAS, NRG1, NRGN, PDPK1, PPM1E, PPM1F, PRKAA1, PRKAA2, PRKAB1, PRKAB2, PRKACA, PRKACB, PRKACG, PRKAG1, PRKAG2, PRKAG3, PRKAR1A, PRKAR1B, PRKAR2A, PRKAR2B, PRKX, RAC1, RASGRF1, RASGRF2, RPS6KA1, RPS6KA2, RPS6KA3, RPS6KA6, SRC